MNXR157622: Galactolipid galactosyltransferase(20:5(5Z,8Z,11Z,14Z,17Z)/16:3(6Z,9Z,12Z))

Reaction: 1,2-Diacyl-sn-glycerol(20:5(5Z,8Z,11Z,14Z,17Z)/16:0) + Digalactosyl-diacylglycerol(20:5(5Z,8Z,11Z,14Z,17Z)/16:3(6Z,9Z,12Z)) = 1,2-Diacyl-3-O-galactosyl-sn-glycerol(20:5(5Z,8Z,11Z,14Z,17Z)/16:0) + 1,2-Diacyl-3-O-galactosyl-sn-glycerol(20:5(5Z,8Z,11Z,14Z,17Z)/16:3(6Z,9Z,12Z))
Not balanced or not checked.
Compounds:
- 1,2-Diacyl-sn-glycerol(20:5(5Z,8Z,11Z,14Z,17Z)/16:0) (MNXM1091563; biggM:12dgr205n3160)
- Digalactosyl-diacylglycerol(20:5(5Z,8Z,11Z,14Z,17Z)/16:3(6Z,9Z,12Z)) (MNXM1092847; biggM:dgdg205n3163n4)
- 1,2-Diacyl-3-O-galactosyl-sn-glycerol(20:5(5Z,8Z,11Z,14Z,17Z)/16:0) (MNXM1093377; biggM:mgdg205n3160)
- 1,2-Diacyl-3-O-galactosyl-sn-glycerol(20:5(5Z,8Z,11Z,14Z,17Z)/16:3(6Z,9Z,12Z)) (MNXM1093380; biggM:mgdg205n3163n4)

The same reaction in each source database:
- BiGG GGGT_EPA_HDTE_7_h (Galactolipid galactosyltransferase(20:5(5Z,8Z,11Z,14Z,17Z)/16:3(6Z,9Z,12Z))): 1,2-Diacyl-sn-glycerol(20:5(5Z,8Z,11Z,14Z,17Z)/16:0) + Digalactosyl-diacylglycerol(20:5(5Z,8Z,11Z,14Z,17Z)/16:3(6Z,9Z,12Z)) = 1,2-Diacyl-3-O-galactosyl-sn-glycerol(20:5(5Z,8Z,11Z,14Z,17Z)/16:0) + 1,2-Diacyl-3-O-galactosyl-sn-glycerol(20:5(5Z,8Z,11Z,14Z,17Z)/16:3(6Z,9Z,12Z))
